Organism: Homo sapiens

Regulation collected from pathway and interaction resources:
- RAF1 (RAF proto-oncogene serine/threonine-protein kinase) acts on [this gene product] [AlzPathway, BioGRID, CancerCellMap, HINT, HPRD, InnateDB, IntAct, Lit-BM-17, NetPath, PhosphoPoint, SPIKE; PMID 17706925, 15886202, 10757792, 17097642, 21831839, 11585904, 14654844, 16189514]
- PRKCA (Protein kinase C alpha type) activates [this gene product] [HINT, HPRD, HPRD-phos, PhosphoNetworks, PhosphoPoint, PhosphoSite, Wang, iPTMnet, phosphoELM; PMID 12551925, 14654844, 20068231, 20166139, 17170028, 19096942]
- PRKCZ (Protein kinase C zeta type) activates [this gene product] [Cui2007, HPRD, HPRD-phos, NCI-PID, PhosphoPoint, PhosphoSite, Wang, iPTMnet, phosphoELM; PMID 12551925, 14654844, 20068231, 20166139, 10891480]
- PRKCB (Protein kinase C beta type) acts on [this gene product] [HPRD, HPRD-phos, PhosphoPoint, PhosphoSite, iPTMnet, phosphoELM; PMID 12551925, 14654844, 20068231, 20166139]
- PRKCD (Protein kinase C delta type) activates [this gene product] [HPRD, HPRD-phos, PhosphoNetworks, PhosphoPoint, PhosphoSite, SIGNOR, iPTMnet, phosphoELM; PMID 12551925, 14654844, 20068231, 20166139]
- PRKCG (Protein kinase C gamma type) activates [this gene product] [Cui2007, HPRD, HPRD-phos, PhosphoPoint, PhosphoSite, SIGNOR, Wang, iPTMnet, phosphoELM; PMID 12551925, 14654844, 20068231, 20166139]
- GRK2 (G protein-coupled receptor kinase 2) acts on [this gene product] [AlzPathway, HPRD, PhosphoPoint, SPIKE; PMID 17706925, 14654844, 16189514]
- CDK5 (Cyclin-dependent kinase 5) inhibits [this gene product] [PhosphoSite, REACH, SIGNOR, Sparser; PMID 25104559, 30181452]
- MAPK1 (Mitogen-activated protein kinase 1) acts on [this gene product] [CancerCellMap, HPRD, NetPath, PhosphoPoint; PMID 10757792, 10490027]
- TBK1 (Serine/threonine-protein kinase TBK1) acts on [this gene product] [PhosphoSite, REACH, RLIMS-P, Sparser; PMID 27753621, 31766768]
- CHUK (Inhibitor of nuclear factor kappa-B kinase subunit alpha) acts on [this gene product] [CancerCellMap, HPRD, PhosphoPoint, SPIKE, Wang; PMID 11585904]
- IKBKB (Inhibitor of nuclear factor kappa-B kinase subunit beta) acts on [this gene product] [HPRD, InnateDB, PhosphoPoint, SPIKE, Wang; PMID 11585904]
- MAP2K1 (Dual specificity mitogen-activated protein kinase kinase 1) acts on [this gene product] [CancerCellMap, HPRD, NetPath, PhosphoPoint; PMID 10757792]
- MAP3K14 (Mitogen-activated protein kinase kinase kinase 14) acts on [this gene product] [CancerCellMap, HPRD, InnateDB, PhosphoPoint; PMID 11585904]
- MAP3K7 (Mitogen-activated protein kinase kinase kinase 7) acts on [this gene product] [HPRD, InnateDB, PhosphoPoint; PMID 11585904]
- Signalling regulators without a cited paper, each activates [this gene product]: BDNF [Wang]; SH3GL2, SUFU [Cui2007, Wang]
- SNAI1 (Zinc finger protein SNAI1) represses transcription of [this gene product] [ExTRI, TRRUST, DoRothEA confidence D; PMID 17952120, 18477483, 19538137, 22248055]
- AR (Androgen receptor) induces transcription of [this gene product] [ARACNe-GTEx, ExTRI, TRRUST, DoRothEA confidence D; PMID 23095933, 8165128]
- EZH2 (Histone-lysine N-methyltransferase EZH2) represses transcription of [this gene product] [ExTRI, TRRUST; PMID 22505648, 24395801]
- BACH1 (Transcription regulator protein BACH1) represses transcription of [this gene product] [ExTRI, NTNU.Curated; PMID 24395801]
- CREB1 (Cyclic AMP-responsive element-binding protein 1) induces transcription of [this gene product] [ExTRI, NTNU.Curated; PMID 24386147]
- SPI1 (Transcription factor PU.1) induces transcription of [this gene product] [TRRUST, DoRothEA confidence D; PMID 9334192]
- STAT6 (Signal transducer and activator of transcription 6) regulates transcription of [this gene product] [PAZAR; PMID 21828071]
- hsa-miR-224-5p targets the mRNA of [this gene product] [miRTarBase; PMID 22809510, 25017365]
- hsa-miR-155-5p targets the mRNA of [this gene product] [miRTarBase; PMID 32580736]
- hsa-miR-27a targets the mRNA of [this gene product] [miRTarBase; PMID 32580736]
- Small molecules without a cited paper, each acts on [this gene product]: 3397 [CancerDrugsDB]
- Phosphorylation at Thr42 by CDK5 [PhosphoSite, REACH, SIGNOR, Sparser; PMID 25104559, 30181452]
- Phosphorylation at Ser109 by TBK1 [PhosphoSite, REACH, RLIMS-P, Sparser; PMID 27753621, 31766768]
- Phosphorylation at Ser153 by PRKCZ [HPRD, KEA, NCI-PID, PhosphoSite, phosphoELM; PMID 12551925, 14654844, 20068231, 20166139, 10891480]; PRKCA [HPRD, KEA, PhosphoNetworks, PhosphoSite, phosphoELM; PMID 12551925, 14654844, 20068231, 20166139]; PRKCD [HPRD, KEA, PhosphoSite, SIGNOR, phosphoELM; PMID 12551925, 14654844, 20068231, 20166139]; PRKCG [HPRD, KEA, PhosphoSite, SIGNOR, phosphoELM; PMID 12551925, 14654844, 20068231, 20166139]; PRKCB [HPRD, KEA, PhosphoSite, phosphoELM; PMID 12551925, 14654844, 20068231, 20166139]
- Binding partners, no direction known: KAT7 [Cui2007, Wang]; MED10 [HPRD, SPIKE; PMID 16169070, 17145710]; NR2C2 [CancerCellMap, HPRD; PMID 11585904]; [this gene product] [HINT, HPRD, NetPath; PMID 9782050, 10757792]; PIK3R1 [DOMINO, SPIKE; PMID 17474147]; STC2 [HPRD, SPIKE; PMID 16169070]; UBE2I [Cui2007, Wang]; UBE3A [Cui2007, Wang]

Intercellular roles and location: intracellular
NetPath pathways: Epidermal growth factor receptor (EGFR)
SignaLink pathways: Receptor tyrosine kinase

Target: PEBP1
Identifier: P30086
Protein name: Phosphatidylethanolamine-binding protein 1